Ephedrine (cpd01109) in ModelSEED biochemistry

formula C10H16NO, charge 1, mass 166.0; SMILES C[NH2+][C@@H](C)[C@H](O)c1ccccc1; InChIKey KWGRBVOPPLSCSI-WPRPVWTQSA-O

Synonyms: (-)-(1R,2S)-ephedrine; (-)-Ephedrine; (-)-ephedrine; (-)-erythro-ephedrine; (1R,2S)-1-phenyl-1-hydroxy-2-methylaminopropane; (1R,2S)-2-(methylamino)-1-phenylpropan-1-ol; (1R,2S)-ephedrine; (1R,2S)-1-hydroxy-N-methyl-1-phenylpropan-2-aminium

KEGG C01575; MetaCyc --EPHEDRINE, 1R2S-EPHEDRINE; ChEBI 57295

Formed in:
- S-Adenosyl-L-methionine + Norephedrine <=> S-Adenosyl-homocysteine + H+ + Ephedrine (rxn12112, EC 2.1.1.-)
- S-Adenosyl-L-methionine + (-)-Norephedrine <=> S-Adenosyl-homocysteine + H+ + Ephedrine (rxn39903)
- S-Adenosyl-homocysteine + H+ + (1R,2S)-N-methylephedrine => S-Adenosyl-L-methionine + Ephedrine (rxn60491)
Consumed in:
- NAD + Ephedrine <=> NADH + 2 H+ + (R)-2-Methylimino-1-phenylpropan-1-ol (rxn02580, EC 1.5.1.18)
- NAD + Ephedrine <=> NADH + 2 H+ + (R)-2-methylimino-1-phenylpropan-1-ol (rxn49051)
- NAD + Ephedrine <=> NADH + H+ + (S)-2-methylamino-1-phenylpropan-1-one (rxn55251)